Menaquinone biosynthesis in Thermus thermophilus (strain ATCC BAA-163 / DSM 7039 / HB27)

Class: Quinol/quinone metabolism

Sub-pathway: menaquinol from 1,4-dihydroxy-2-naphthoate
Step 2 of 2: Demethylmenaquinone methyltransferase, gene menG (TT_C1503), UniProt Q72HI4, EC 2.1.1.163
  a 2-demethylmenaquinol + S-adenosyl-L-methionine = a menaquinol + S-adenosyl-L-homocysteine + H(+) [RHEA:42640]
  Evidence for the pathway: by sequence model
